DNA polymerases
Class: enzyme

Members:
- DNA polymerase beta: POLB (DNA polymerase beta)
- DNA polymerase gamma, catalytic subunit: POLG (DNA polymerase gamma, catalytic subunit)
- DNA polymerase theta: POLQ (DNA polymerase theta)